Reaction class: C6a-C8y:O6a+*-*+C8x:C8y+O6a-C8y+O1a; N1a-N4x:*-C8y:C8y-C8y
KEGG reaction class RC02155 (atom-type changes at the reaction centre, the different atoms and the matched atoms)

Substrate-product pairs:
  Anthranilate / 4-Hydroxy-2-quinolone

Reactions:
  Anthranilate <=> 4-Hydroxy-2-quinolone (R08473)

Pathways:
  Biosynthesis of various alkaloids (rn00996)
